potassium chloride (cpd27326) in ModelSEED biochemistry

formula ClK, charge 0, mass 74.551; SMILES [Cl-].[K+]; InChIKey WCUXLLCKKVVCTQ-UHFFFAOYSA-M

Synonyms: KCl

MetaCyc KCL

Formed in:
- potassium chloride [inside] <=> potassium chloride [outside] (rxn39178)